Chrna9 (MGI:MGI:1202403)
GO-CAM causal activity model. Organism: Mus musculus.

Annotated activities:
- Chrna9 has acetylcholine-gated monoatomic cation-selective channel activity [mutant phenotype: PMID 18077337]
- Chrna9 acts causally upstream of or within monoatomic cation transport [mutant phenotype: PMID 18077337]
- Chrna9 acts causally upstream of or within inner ear morphogenesis [mutant phenotype: PMID 18077337]
- Chrna9 acts causally upstream of or within positive regulation of cytosolic calcium ion concentration [sequence orthology: GO_REF:0000008]
- Chrna9 acts causally upstream of or within detection of mechanical stimulus involved in sensory perception of sound [mutant phenotype: PMID 18077337]
- Chrna9 has protein binding; input Rapsn [physical interaction: PMID 18420419]